echinoderm microtubule-associated protein-like 6
KEGG ortholog K18598
Symbol: EML6

## Functional classification
* KEGG Orthology (KO) > Not Included in Pathway or Brite > Unclassified: signaling and cellular processes > Cell motility

## Genes in model organisms
* Homo sapiens (human): EML6
* Mus musculus (house mouse): Eml6
* Rattus norvegicus (rat): Eml6
* Danio rerio (zebrafish): eml6
